RHEA:10448: flavone synthase I

Enzyme classification: EC 1.14.20.5, flavone synthase I
Equation: a flavanone + 2-oxoglutarate + O2 = a flavone + succinate + CO2 + H2O
Participants:
- a flavanone [flavanones]: CHEBI:28863; formula C15H2O2R10, charge 0; SMILES *c1c(*)c(*)c(C2Oc3c(*)c(*)c(*)c(*)c3C(=O)C2*)c(*)c1*
- 2-oxoglutarate [2-oxoglutarate(2−)]: CHEBI:16810; formula C5H4O5, charge -2; SMILES O=C([O-])CCC(=O)C(=O)[O-]
- O2 [dioxygen]: CHEBI:15379; formula O2, charge 0; SMILES O=O
- a flavone [flavones]: CHEBI:24043; formula C15O2R10, charge 0; SMILES *c1c(*)c(*)c(-c2oc3c(*)c(*)c(*)c(*)c3c(=O)c2*)c(*)c1*
- succinate [succinate(2−)]: CHEBI:30031; formula C4H4O4, charge -2; SMILES O=C([O-])CCC(=O)[O-]
- CO2 [carbon dioxide]: CHEBI:16526; formula CO2, charge 0; SMILES O=C=O
- H2O [water]: CHEBI:15377; formula H2O, charge 0; SMILES O
Reaction SMILES (left to right): *C1=C(*)C(*)=C(C2OC3=C(C(=O)C2*)C(*)=C(*)C(*)=C3*)C(*)=C1*.O=C([O-])CCC(=O)C(=O)[O-].O=O>>*C1=C(*)C(*)=C(C2=C(*)C(=O)C3=C(O2)C(*)=C(*)C(*)=C3*)C(*)=C1*.O=C([O-])CCC(=O)[O-].O=C=O.[H]O[H]
Status: approved, chemically balanced.
Gene Ontology function: GO:0033759 flavone synthase activity
Cross-references: MetaCyc RXN-8000; KEGG R07367
General form of 1 reaction(s):
- (2S)-naringenin + 2-oxoglutarate + O2 = apigenin + succinate + CO2 + H2O + H(+) (RHEA:32755)

Enzymes curated in Swiss-Prot (1 proteins, 1 organisms):
- Petroselinum crispum (Parsley) (Petroselinum hortense): FNSI, Flavone synthase (Q7XZQ8; experimental; PMID:11524111, PMID:12782296)

Literature: PMID:11516175, PMID:12782296, PMID:11524111
